# BRCA1-RNA polymerase II complex

Organism: Homo sapiens

## Subunits
Breast cancer type 1 susceptibility protein (BRCA1, UniProt P38398), EC 6.3.2.-. E3 ubiquitin-protein ligase that specifically mediates the formation of 'Lys-6'-linked polyubiquitin chains and plays a central role in DNA repair by facilitating cellular responses to DNA damage. It is unclear whether it also mediates the formation of other types of polyubiquitin chains. The E3 ubiquitin-protein ligase activity is required for its tumor suppressor function. The BRCA1-BARD1 heterodimer coordinates a diverse range of cellular pathways such as DNA damage repair, ubiquitination and transcriptional regulation to maintain genomic stability. Regulates centrosomal microtubule nucleation. Required for normal cell cycle progression from G2 to mitosis. Required for appropriate cell cycle arrests after ionizing irradiation in both the S-phase and the G2 phase of the cell cycle. Involved in transcriptional regulation of P21 in response to DNA damage. Required for FANCD2 targeting to sites of DNA damage. May function as a transcriptional regulator. Inhibits lipid synthesis by binding to inactive phosphorylated ACACA and preventing its dephosphorylation. Contributes to homologous recombination repair (HRR) via its direct interaction with PALB2, fine-tunes recombinational repair partly through its modulatory role in the PALB2-dependent loading of BRCA2-RAD51 repair machinery at DNA breaks. Component of the BRCA1-RBBP8 complex which regulates CHEK1 activation and controls cell cycle G2/M checkpoints on DNA damage via BRCA1-mediated ubiquitination of RBBP8.
TFIIH basal transcription factor complex helicase XPD subunit (ERCC2, UniProt P18074), EC 3.6.4.12. ATP-dependent 5'-3' DNA helicase, component of the core-TFIIH basal transcription factor. Involved in nucleotide excision repair (NER) of DNA by opening DNA around the damage, and in RNA transcription by RNA polymerase II by anchoring the CDK-activating kinase (CAK) complex, composed of CDK7, cyclin H and MAT1, to the core-TFIIH complex. Involved in the regulation of vitamin-D receptor activity. As part of the mitotic spindle-associated MMXD complex it plays a role in chromosome segregation. Might have a role in aging process and could play a causative role in the generation of skin cancers.
TFIIH basal transcription factor complex helicase XPB subunit (ERCC3, UniProt P19447), EC 3.6.4.12. ATP-dependent 3'-5' DNA helicase, component of the core-TFIIH basal transcription factor, involved in nucleotide excision repair (NER) of DNA and, when complexed to CAK, in RNA transcription by RNA polymerase II. Acts by opening DNA either around the RNA transcription start site or the DNA damage.
Transcription initiation factor IIB (GTF2B, UniProt Q00403). General factor that plays a major role in the activation of eukaryotic genes transcribed by RNA polymerase II.
General transcription factor IIE subunit 1 (GTF2E1, UniProt P29083). Recruits TFIIH to the initiation complex and stimulates the RNA polymerase II C-terminal domain kinase and DNA-dependent ATPase activities of TFIIH. Both TFIIH and TFIIE are required for promoter clearance by RNA polymerase.
Transcription initiation factor IIE subunit beta (GTF2E2, UniProt P29084). Recruits TFIIH to the initiation complex and stimulates the RNA polymerase II C-terminal domain kinase and DNA-dependent ATPase activities of TFIIH. Both TFIIH and TFIIE are required for promoter clearance by RNA polymerase.
General transcription factor IIF subunit 1 (GTF2F1, UniProt P35269). TFIIF is a general transcription initiation factor that binds to RNA polymerase II and helps to recruit it to the initiation complex in collaboration with TFIIB. It promotes transcription elongation.
General transcription factor IIF subunit 2 (GTF2F2, UniProt P13984), EC 3.6.4.12. TFIIF is a general transcription initiation factor that binds to RNA polymerase II and helps to recruit it to the initiation complex in collaboration with TFIIB. It promotes transcription elongation. This subunit shows ATP-dependent DNA-helicase activity.
General transcription factor IIH subunit 1 (GTF2H1, UniProt P32780). Component of the core-TFIIH basal transcription factor involved in nucleotide excision repair (NER) of DNA and, when complexed to CAK, in RNA transcription by RNA polymerase II.
General transcription factor IIH subunit 2 (GTF2H2, UniProt Q13888). Component of the core-TFIIH basal transcription factor involved in nucleotide excision repair (NER) of DNA and, when complexed to CAK, in RNA transcription by RNA polymerase II. The N-terminus interacts with and regulates XPD whereas an intact C-terminus is required for a successful escape of RNAP II form the promoter.
General transcription factor IIH subunit 3 (GTF2H3, UniProt Q13889). Component of the core-TFIIH basal transcription factor involved in nucleotide excision repair (NER) of DNA and, when complexed to CAK, in RNA transcription by RNA polymerase II. Anchors XPB.
General transcription factor IIH subunit 4 (GTF2H4, UniProt Q92759). Component of the core-TFIIH basal transcription factor involved in nucleotide excision repair (NER) of DNA and, when complexed to CAK, in RNA transcription by RNA polymerase II.
Mediator of RNA polymerase II transcription subunit 21 (MED21, UniProt Q13503). Component of the Mediator complex, a coactivator involved in the regulated transcription of nearly all RNA polymerase II-dependent genes. Mediator functions as a bridge to convey information from gene-specific regulatory proteins to the basal RNA polymerase II transcription machinery. Mediator is recruited to promoters by direct interactions with regulatory proteins and serves as a scaffold for the assembly of a functional preinitiation complex with RNA polymerase II and the general transcription factors.
DNA-directed RNA polymerase II subunit RPB1 (POLR2A, UniProt P24928), EC 2.7.7.6; 2.7.7.48. DNA-dependent RNA polymerase catalyzes the transcription of DNA into RNA using the four ribonucleoside triphosphates as substrates. Largest and catalytic component of RNA polymerase II which synthesizes mRNA precursors and many functional non-coding RNAs. Forms the polymerase active center together with the second largest subunit. Pol II is the central component of the basal RNA polymerase II transcription machinery. It is composed of mobile elements that move relative to each other. RPB1 is part of the core element with the central large cleft, the clamp element that moves to open and close the cleft and the jaws that are thought to grab the incoming DNA template. At the start of transcription, a single stranded DNA template strand of the promoter is positioned within the central active site cleft of Pol II. A bridging helix emanates from RPB1 and crosses the cleft near the catalytic site and is thought to promote translocation of Pol II by acting as a ratchet that moves the RNA-DNA hybrid through the active site by switching from straight to bent conformations at each step of nucleotide addition. During transcription elongation, Pol II moves on the template as the transcript elongates. Elongation is influenced by the phosphorylation status of the C-terminal domain (CTD) of Pol II largest subunit (RPB1), which serves as a platform for assembly of factors that regulate transcription initiation, elongation, termination and mRNA processing. Acts as a RNA-dependent RNA polymerase when associated with small delta antigen of Hepatitis delta virus, acting both as a replicate and transcriptase for the viral RNA circular genome.
DNA-directed RNA polymerase II subunit RPB2 (POLR2B, UniProt P30876), EC 2.7.7.6. DNA-dependent RNA polymerase catalyzes the transcription of DNA into RNA using the four ribonucleoside triphosphates as substrates. Second largest component of RNA polymerase II which synthesizes mRNA precursors and many functional non-coding RNAs. Proposed to contribute to the polymerase catalytic activity and forms the polymerase active center together with the largest subunit. Pol II is the central component of the basal RNA polymerase II transcription machinery. It is composed of mobile elements that move relative to each other. RPB2 is part of the core element with the central large cleft, the clamp element that moves to open and close the cleft and the jaws that are thought to grab the incoming DNA template (By similarity).
DNA-directed RNA polymerase II subunit RPB3 (POLR2C, UniProt P19387). DNA-dependent RNA polymerase catalyzes the transcription of DNA into RNA using the four ribonucleoside triphosphates as substrates. Component of RNA polymerase II which synthesizes mRNA precursors and many functional non-coding RNAs. Pol II is the central component of the basal RNA polymerase II transcription machinery. It is composed of mobile elements that move relative to each other. RPB3 is part of the core element with the central large cleft and the clamp element that moves to open and close the cleft (By similarity).
DNA-directed RNA polymerase II subunit RPB4 (POLR2D, UniProt O15514). DNA-dependent RNA polymerase catalyzes the transcription of DNA into RNA using the four ribonucleoside triphosphates as substrates. Component of RNA polymerase II which synthesizes mRNA precursors and many functional non-coding RNAs. Pol II is the central component of the basal RNA polymerase II transcription machinery. It is composed of mobile elements that move relative to each other. RPB4 is part of a subcomplex with RPB7 that binds to a pocket formed by RPB1, RPB2 and RPB6 at the base of the clamp element. The RBP4-RPB7 subcomplex seems to lock the clamp via RPB7 in the closed conformation thus preventing double stranded DNA to enter the active site cleft. The RPB4-RPB7 subcomplex binds single-stranded DNA and RNA (By similarity).
DNA-directed RNA polymerases I, II, and III subunit RPABC1 (POLR2E, UniProt P19388). DNA-dependent RNA polymerase catalyzes the transcription of DNA into RNA using the four ribonucleoside triphosphates as substrates. Common component of RNA polymerases I, II and III which synthesize ribosomal RNA precursors, mRNA precursors and many functional non-coding RNAs, and small RNAs, such as 5S rRNA and tRNAs, respectively. Pol II is the central component of the basal RNA polymerase II transcription machinery. Pols are composed of mobile elements that move relative to each other. In Pol II, POLR2E/RPB5 is part of the lower jaw surrounding the central large cleft and thought to grab the incoming DNA template. Seems to be the major component in this process (By similarity).
DNA-directed RNA polymerases I, II, and III subunit RPABC2 (POLR2F, UniProt P61218). DNA-dependent RNA polymerase catalyzes the transcription of DNA into RNA using the four ribonucleoside triphosphates as substrates. Common component of RNA polymerases I, II, and III which synthesize ribosomal RNA precursors, mRNA precursors and many functional non-coding RNAs, and small RNAs, such as 5S rRNA and tRNAs, respectively. Pol II is the central component of the basal RNA polymerase II transcription machinery. Pols are composed of mobile elements that move relative to each other. In Pol II, POLR2F/RPB6 is part of the clamp element and togther with parts of RPB1 and RPB2 forms a pocket to which the RPB4-RPB7 subcomplex binds (By similarity).
DNA-directed RNA polymerase II subunit RPB7 (POLR2G, UniProt P62487). DNA-dependent RNA polymerase catalyzes the transcription of DNA into RNA using the four ribonucleoside triphosphates as substrates. Component of RNA polymerase II which synthesizes mRNA precursors and many functional non-coding RNAs. Pol II is the central component of the basal RNA polymerase II transcription machinery. It is composed of mobile elements that move relative to each other. RPB7 is part of a subcomplex with RPB4 that binds to a pocket formed by RPB1, RPB2 and RPB6 at the base of the clamp element. The RBP4-RPB7 subcomplex seems to lock the clamp via RPB7 in the closed conformation thus preventing double stranded DNA to enter the active site cleft. The RPB4-RPB7 subcomplex binds single-stranded DNA and RNA (By similarity). Binds RNA.
DNA-directed RNA polymerases I, II, and III subunit RPABC3 (POLR2H, UniProt P52434). DNA-dependent RNA polymerase catalyzes the transcription of DNA into RNA using the four ribonucleoside triphosphates as substrates. Common component of RNA polymerases I, II and III which synthesize ribosomal RNA precursors, mRNA precursors and many functional non-coding RNAs, and small RNAs, such as 5S rRNA and tRNAs, respectively.
DNA-directed RNA polymerase II subunit RPB9 (POLR2I, UniProt P36954). DNA-dependent RNA polymerase catalyzes the transcription of DNA into RNA using the four ribonucleoside triphosphates as substrates. Component of RNA polymerase II which synthesizes mRNA precursors and many functional non-coding RNAs. Pol II is the central component of the basal RNA polymerase II transcription machinery. It is composed of mobile elements that move relative to each other. RPB9 is part of the upper jaw surrounding the central large cleft and thought to grab the incoming DNA template (By similarity).
DNA-directed RNA polymerase II subunit RPB11-a (POLR2J, UniProt P52435). DNA-dependent RNA polymerase catalyzes the transcription of DNA into RNA using the four ribonucleoside triphosphates as substrates. Component of RNA polymerase II which synthesizes mRNA precursors and many functional non-coding RNAs. Pol II is the central component of the basal RNA polymerase II transcription machinery. It is composed of mobile elements that move relative to each other. RPB11 is part of the core element with the central large cleft (By similarity).
DNA-directed RNA polymerases I, II, and III subunit RPABC4 (POLR2K, UniProt P53803). DNA-dependent RNA polymerase catalyzes the transcription of DNA into RNA using the four ribonucleoside triphosphates as substrates. Common component of RNA polymerases I, II and III which synthesize ribosomal RNA precursors, mRNA precursors and many functional non-coding RNAs, and a small RNAs, such as 5S rRNA and tRNAs, respectively.
DNA-directed RNA polymerases I, II, and III subunit RPABC5 (POLR2L, UniProt P62875). DNA-dependent RNA polymerase catalyzes the transcription of DNA into RNA using the four ribonucleoside triphosphates as substrates. Common component of RNA polymerases I, II and III which synthesize ribosomal RNA precursors, mRNA precursors and many functional non-coding RNAs, and a small RNAs, such as 5S rRNA and tRNAs, respectively. Pol II is the central component of the basal RNA polymerase II transcription machinery. Pols are composed of mobile elements that move relative to each other. In Pol II, POLR2L/RBP10 is part of the core element with the central large cleft (By similarity).
TATA-box-binding protein (TBP, UniProt P20226). General transcription factor that functions at the core of the DNA-binding multiprotein factor TFIID. Binding of TFIID to the TATA box is the initial transcriptional step of the pre-initiation complex (PIC), playing a role in the activation of eukaryotic genes transcribed by RNA polymerase II. Component of the transcription factor SL1/TIF-IB complex, which is involved in the assembly of the PIC (preinitiation complex) during RNA polymerase I-dependent transcription. The rate of PIC formation probably is primarily dependent on the rate of association of SL1 with the rDNA promoter. SL1 is involved in stabilization of nucleolar transcription factor 1/UBTF on rDNA.